MITF-M-dependent gene expression

Organism: Homo sapiens
Source: Reactome R-HSA-9856651

Part of: MITF-M-regulated melanocyte development
Sub-pathways:
- Regulation of MITF-M-dependent genes involved in DNA replication, damage repair and senescence
- Regulation of MITF-M-dependent genes involved in cell cycle and proliferation
- Regulation of MITF-M-dependent genes involved in pigmentation
- Regulation of MITF-M-dependent genes involved in apoptosis
- Regulation of MITF-M-dependent genes involved in lysosome biogenesis and autophagy
- Regulation of MITF-M dependent genes involved in metabolism
- Regulation of MITF-M-dependent genes involved in extracellular matrix, focal adhesion and epithelial-to-mesenchymal transition
- Regulation of MITF-M dependent genes involved in invasion

MITF-M is a transcriptional regulator that is critical for the establishment of melanocyte fate during embryogenesis. Key targets include the enzymes responsible for the synthesis of the pigment compounds eumelanin and pheomelanin, as well as a number of structural components of the melanosome. In addition to regulating expression of genes involved in pigmentation, MITF has also been shown to play a role in the expression of genes involved in more diverse biological processes, including proliferation, survival, lysosome biogenesis, autophagy, metabolism, DNA damage, senescence and invasion (reviewed in Goding and Arnheiter, 2019; Mort et al, 2015; Zon and White, 2008, Cheli et al, 2010). Although widely characterized as a transcriptional activator, MITF-M has also be shown to act as a transcriptional repressor, negatively regulating the expression of genes involved in extracellular matrix organization, focal adhesion and epithelial-to-mesenchymal transition (Dilshat et al, 2021; reviewed in Rambow et al, 2019).
MITF is a basic helix loop helix leucine zipper (BHLH-ZIP)-containing protein and binds DNA as a dimer - either as a homodimer or as a heterodimer with the related transcription factors TFEB, TFE3, and TFEC. TFEB and TFE3 are both widely expressed, but TFEC displays more restricted expression. In this pathway, for simplicity, MITF is shown binding DNA exclusively as a homodimer (reviewed in Goding and Arnheiter, 2019).
MITF and related BHLH protein family members bind to an E-box-like element with sequence CANNTG. Specificity of binding is determined both by the flanking nucleotides and by the identity of the two internal nucleotides of the E-box element. MITF binds preferentially to sequences CATGTG or CACGTG, and binds with less affinity to the CAGCTG sequences preferred by other BHLH proteins such as AP4 (Lowing et al, 1992; Bentley et al, 1994; Yavuzer and Goding, 1994). High-affinity MITF-binding sites also show an enrichment for flanking 5'T and 3'A, further distinguishing these sites from those preferentially bound by transcription factors such as MYC and MAX (Aksan and Goding, 1998; Fisher et al, 1993; Solomon et al, 1993; Hejna et al, 2018). Variants of high-affinity MITF binding sites present in the promoters of pigmentation genes are called M-boxes, to distinguish them from related E-box sequences (reviewed in Goding and Arnheiter, 2019). Direct targets of MITF-M have been identified by ChIP-seq and CUT-and-RUN analysis in a number of primary and melanoma cell lines (Strub et al, 2011; Webster et al, 2014; Dilshat et al, 2021). In one of these studies, high-throughput ChIP-seq in the human melanoma cell line 501Mel identified MITF-binding at 5578 potential target genes, with 2771 showing promoter-proximal binding; only a subset of these genes were shown to be directly regulated by MITF, however (465; 240 down-regulated upon MITF knockdown, and 225 upregulated upon MITF overexpression) (Strub et al, 2001; reviewed in Goding and Arnheiter, 2019). MITF-bound genes included those involved in melanocyte biogenesis as well as DNA replication, repair and mitosis (Strub et al, 2011). Other studies have identified roles for MITF-M as a direct repressor of a number of genes implicated in estracellular matrix organization, cell adhesion, invasion and epithelial-to-mesenchymal transition (Laurette et al, 2015; Dilshat et al, 2021; reviewed Rambow et al, 2019).
References, PMID: 8265351, 21258399, 25670789, 9819381, 31123060, 30548162, 19995375, 31575676, 33438577, 7969139, 1321344, 8262050, 18786412, 8164694, 12730698, 24443471

Members (sub-pathways included) (109): ACTB, ACTL6A, AGO1, AGO2, AGO3, AGO4, AKT2, ARID1A, ARID1B, ASAH1, ATP6AP2, ATP6V0A1, ATP6V0B, ATP6V0C, ATP6V0D1, ATP6V0E1, ATP6V0E2, ATP6V1A, ATP6V1B2, ATP6V1C1, ATP6V1D, ATP6V1E1, ATP6V1F, ATP6V1G1, ATP6V1H, BCL2, BCL2A1, BCL7A, BCL7B, BCL7C, BIRC7, BRCA1, CCNB1, CCND1, CDC25B, CDH1, CDH2, CDK2, CDKN1A, CDKN2A, CEACAM1, CREB1, CTNNB1, DCT, DIAPH1, DICER1, DPF1, DPF2, DPF3, EDIL3, GMPR, GPR143, GXYLT2, HDAC1, HINT1, IRF4, ITGA2, LEF1, LIG1, MAPK14, MCM2, MCM5, MET, MIR211, MITF, MLANA, MLPH, MOV10, MYO5A, MYRIP, PLK1, PMEL, POU3F2, PPARGC1A, PXDN, PXN, RAB27A, SERPINE1, SIN3A, SIRT1, SMARCA2, SMARCA4, SMARCB1, SMARCC1, SMARCC2, SMARCD1, SMARCD2, SMARCD3, SMARCE1, SOX10, SOX2, SS18, SS18L1, STT3B, SYTL2, TBX2, TCF7, TCF7L1, TCF7L2, TERT, TFAP2A, TNRC6A, TNRC6B, TNRC6C, TRPM1, TYR, TYRP1, USF1, ZEB1